GARIN1A
Organism: Homo sapiens
Identifier: Q6NXP2
Protein name: Golgi-associated RAB2 interactor protein 1A

Regulation collected from pathway and interaction resources:
1. Binding partners, no direction known: RAB2A [HINT, HuRI, IntAct; PMID 33961781, 32296183]; RAB2B [HINT, HuRI, IntAct; PMID 33961781, 32296183]

Intercellular roles and location: intracellular